MetaCyc pathway class: Glycerol Degradation

ModelSEED biochemistry holds 8 reactions in this class.

Broader classes: Alcohol Degradation; Degradation/Utilization/Assimilation

Pathways whose reactions all fall in this class (7):
- glycerol and glycerophosphodiester degradation (3 reactions)
- glycerol degradation I (2 reactions)
- glycerol degradation II (2 reactions)
- glycerol degradation III (2 reactions)
- glycerol degradation V (2 reactions)
- glycerophosphodiester degradation (2 reactions)
- superpathway of glycerol degradation to 1,3-propanediol (4 reactions)